XB-ART-50331: ATP4a is required for development and function of the Xenopus mucociliary epidermis - a potential model to study proton pump inhibitor-associated pneumonia..PMID:25848696
Organism: Xenopus laevis
Type: Gene Ontology causal activity model

Activities:
1. activity of atp4a.L [morpholino experiment: PMID 25848696]
   is causally upstream of or within epidermis development [morpholino experiment: PMID 25848696]

2. activity of atp4a.L [morpholino experiment: PMID 25848696]
   is causally upstream of or within motile cilium assembly [morpholino experiment: PMID 25848696]

Gene products: atp4a.L